Reactions recorded in BMDB (Bos taurus)

DG(16:0/18:0/0:0) + Clupanodonyl CoA => TG(16:0/18:0/22:5(7Z,10Z,13Z,16Z,19Z)) + Coenzyme A; enzyme: diacylglycerol o-acyltransferase 1
DG(16:0/18:0/0:0) + Tetracosanoyl-CoA => TG(16:0/18:0/24:0) + Coenzyme A; enzyme: diacylglycerol o-acyltransferase 1
DG(16:0/18:1(11Z)/0:0) + Oleoyl-CoA => TG(16:0/18:1(11Z)/18:1(9Z)) + Coenzyme A; enzyme: diacylglycerol o-acyltransferase 1
DG(16:0/18:1(11Z)/0:0) + Gamma-linolenoyl-CoA => TG(16:0/18:1(11Z)/18:3(6Z,9Z,12Z)) + Coenzyme A; enzyme: diacylglycerol o-acyltransferase 1
DG(16:0/18:1(11Z)/0:0) + Eicosanoyl-CoA => TG(16:0/18:1(11Z)/20:0) + Coenzyme A; enzyme: diacylglycerol o-acyltransferase 1
DG(16:0/18:1(11Z)/0:0) + Gondoyl-CoA => TG(16:0/18:1(11Z)/20:1(11Z)) + Coenzyme A; enzyme: diacylglycerol o-acyltransferase 1
DG(16:0/18:1(11Z)/0:0) + 5Z,8Z,11Z,14Z-eicosatetraenonyl-CoA => TG(16:0/18:1(11Z)/20:4(5Z,8Z,11Z,14Z)) + Coenzyme A; enzyme: diacylglycerol o-acyltransferase 1
DG(16:0/18:1(11Z)/0:0) + Docosanoyl-CoA => TG(16:0/18:1(11Z)/22:0) + Coenzyme A; enzyme: diacylglycerol o-acyltransferase 1
DG(16:0/18:1(11Z)/0:0) + Erucoyl-CoA => TG(16:0/18:1(11Z)/22:1(13Z)) + Coenzyme A; enzyme: diacylglycerol o-acyltransferase 1
DG(16:0/18:1(11Z)/0:0) + Clupanodonyl CoA => TG(16:0/18:1(11Z)/22:5(7Z,10Z,13Z,16Z,19Z)) + Coenzyme A; enzyme: diacylglycerol o-acyltransferase 1
DG(16:0/18:1(11Z)/0:0) + Tetracosanoyl-CoA => TG(16:0/18:1(11Z)/24:0) + Coenzyme A; enzyme: diacylglycerol o-acyltransferase 1
DG(16:0/18:1(9Z)/0:0) + Oleoyl-CoA => TG(16:0/18:1(9Z)/18:1(9Z)) + Coenzyme A; enzyme: diacylglycerol o-acyltransferase 1
DG(16:0/18:1(9Z)/0:0) + Gamma-linolenoyl-CoA => TG(16:0/18:1(9Z)/18:3(6Z,9Z,12Z))[iso6] + Coenzyme A; enzyme: diacylglycerol o-acyltransferase 1
DG(16:0/18:1(9Z)/0:0) + Eicosanoyl-CoA => TG(16:0/18:1(9Z)/20:0) + Coenzyme A; enzyme: diacylglycerol o-acyltransferase 1
DG(16:0/18:1(9Z)/0:0) + Gondoyl-CoA => TG(16:0/18:1(9Z)/20:1(11Z)) + Coenzyme A; enzyme: diacylglycerol o-acyltransferase 1
DG(16:0/18:1(9Z)/0:0) + 5Z,8Z,11Z,14Z-eicosatetraenonyl-CoA => TG(16:0/18:1(9Z)/20:4(5Z,8Z,11Z,14Z)) + Coenzyme A; enzyme: diacylglycerol o-acyltransferase 1
DG(16:0/18:1(9Z)/0:0) + Docosanoyl-CoA => TG(16:0/18:1(9Z)/22:0) + Coenzyme A; enzyme: diacylglycerol o-acyltransferase 1
DG(16:0/18:1(9Z)/0:0) + Erucoyl-CoA => TG(16:0/18:1(9Z)/22:1(13Z)) + Coenzyme A; enzyme: diacylglycerol o-acyltransferase 1
DG(16:0/18:1(9Z)/0:0) + Clupanodonyl CoA => TG(16:0/18:1(9Z)/22:5(7Z,10Z,13Z,16Z,19Z))[iso6] + Coenzyme A; enzyme: diacylglycerol o-acyltransferase 1
DG(16:0/18:1(9Z)/0:0) + Tetracosanoyl-CoA => TG(16:0/18:1(9Z)/24:0) + Coenzyme A; enzyme: diacylglycerol o-acyltransferase 1
DG(16:0/18:2(9Z,12Z)/0:0) + Gamma-linolenoyl-CoA => TG(16:0/18:2(9Z,12Z)/18:3(6Z,9Z,12Z))[iso6] + Coenzyme A; enzyme: diacylglycerol o-acyltransferase 1
DG(16:0/18:2(9Z,12Z)/0:0) + Eicosanoyl-CoA => TG(16:0/18:2(9Z,12Z)/20:0) + Coenzyme A; enzyme: diacylglycerol o-acyltransferase 1
DG(16:0/18:2(9Z,12Z)/0:0) + Gondoyl-CoA => TG(16:0/18:2(9Z,12Z)/20:1(11Z)) + Coenzyme A; enzyme: diacylglycerol o-acyltransferase 1
DG(16:0/18:2(9Z,12Z)/0:0) + 5Z,8Z,11Z,14Z-eicosatetraenonyl-CoA => TG(16:0/18:2(9Z,12Z)/20:4(5Z,8Z,11Z,14Z)) + Coenzyme A; enzyme: diacylglycerol o-acyltransferase 1
DG(16:0/18:2(9Z,12Z)/0:0) + Docosanoyl-CoA => TG(16:0/18:2(9Z,12Z)/22:0) + Coenzyme A; enzyme: diacylglycerol o-acyltransferase 1
DG(16:0/18:2(9Z,12Z)/0:0) + Erucoyl-CoA => TG(16:0/18:2(9Z,12Z)/22:1(13Z)) + Coenzyme A; enzyme: diacylglycerol o-acyltransferase 1
DG(16:0/18:2(9Z,12Z)/0:0) + Clupanodonyl CoA => TG(16:0/18:2(9Z,12Z)/22:5(7Z,10Z,13Z,16Z,19Z)) + Coenzyme A; enzyme: diacylglycerol o-acyltransferase 1
DG(16:0/18:2(9Z,12Z)/0:0) + Tetracosanoyl-CoA => TG(16:0/18:2(9Z,12Z)/24:0) + Coenzyme A; enzyme: diacylglycerol o-acyltransferase 1
DG(16:0/18:3(6Z,9Z,12Z)/0:0) + Gamma-linolenoyl-CoA => TG(16:0/18:3(6Z,9Z,12Z)/18:3(6Z,9Z,12Z)) + Coenzyme A; enzyme: diacylglycerol o-acyltransferase 1
DG(16:0/18:3(6Z,9Z,12Z)/0:0) + Eicosanoyl-CoA => TG(16:0/18:3(6Z,9Z,12Z)/20:0)[iso6] + Coenzyme A; enzyme: diacylglycerol o-acyltransferase 1
DG(16:0/18:3(6Z,9Z,12Z)/0:0) + Gondoyl-CoA => TG(16:0/18:3(6Z,9Z,12Z)/20:1(11Z))[iso6] + Coenzyme A; enzyme: diacylglycerol o-acyltransferase 1
DG(16:0/18:3(6Z,9Z,12Z)/0:0) + 5Z,8Z,11Z,14Z-eicosatetraenonyl-CoA => TG(16:0/18:3(6Z,9Z,12Z)/20:4(5Z,8Z,11Z,14Z)) + Coenzyme A; enzyme: diacylglycerol o-acyltransferase 1
DG(16:0/18:3(6Z,9Z,12Z)/0:0) + Docosanoyl-CoA => TG(16:0/18:3(6Z,9Z,12Z)/22:0) + Coenzyme A; enzyme: diacylglycerol o-acyltransferase 1
DG(16:0/18:3(6Z,9Z,12Z)/0:0) + Erucoyl-CoA => TG(16:0/18:3(6Z,9Z,12Z)/22:1(13Z)) + Coenzyme A; enzyme: diacylglycerol o-acyltransferase 1
DG(16:0/18:3(6Z,9Z,12Z)/0:0) + Clupanodonyl CoA => TG(16:0/18:3(6Z,9Z,12Z)/22:5(7Z,10Z,13Z,16Z,19Z)) + Coenzyme A; enzyme: diacylglycerol o-acyltransferase 1
DG(16:0/18:3(6Z,9Z,12Z)/0:0) + Tetracosanoyl-CoA => TG(16:0/18:3(6Z,9Z,12Z)/24:0) + Coenzyme A; enzyme: diacylglycerol o-acyltransferase 1
DG(16:0/18:3(9Z,12Z,15Z)/0:0) + Eicosanoyl-CoA => TG(16:0/18:3(9Z,12Z,15Z)/20:0)[iso6] + Coenzyme A; enzyme: diacylglycerol o-acyltransferase 1
DG(16:0/18:3(9Z,12Z,15Z)/0:0) + Gondoyl-CoA => TG(16:0/18:3(9Z,12Z,15Z)/20:1(11Z))[iso6] + Coenzyme A; enzyme: diacylglycerol o-acyltransferase 1
DG(16:0/18:3(9Z,12Z,15Z)/0:0) + 5Z,8Z,11Z,14Z-eicosatetraenonyl-CoA => TG(16:0/18:3(9Z,12Z,15Z)/20:4(5Z,8Z,11Z,14Z)) + Coenzyme A; enzyme: diacylglycerol o-acyltransferase 1
DG(16:0/18:3(9Z,12Z,15Z)/0:0) + Docosanoyl-CoA => TG(16:0/18:3(9Z,12Z,15Z)/22:0) + Coenzyme A; enzyme: diacylglycerol o-acyltransferase 1
DG(16:0/18:3(9Z,12Z,15Z)/0:0) + Erucoyl-CoA => TG(16:0/18:3(9Z,12Z,15Z)/22:1(13Z)) + Coenzyme A; enzyme: diacylglycerol o-acyltransferase 1
DG(16:0/18:3(9Z,12Z,15Z)/0:0) + Clupanodonyl CoA => TG(16:0/18:3(9Z,12Z,15Z)/22:5(7Z,10Z,13Z,16Z,19Z)) + Coenzyme A; enzyme: diacylglycerol o-acyltransferase 1
DG(16:0/18:3(9Z,12Z,15Z)/0:0) + Tetracosanoyl-CoA => TG(16:0/18:3(9Z,12Z,15Z)/24:0) + Coenzyme A; enzyme: diacylglycerol o-acyltransferase 1
DG(16:0/18:4(6Z,9Z,12Z,15Z)/0:0) + Eicosanoyl-CoA => TG(16:0/18:4(6Z,9Z,12Z,15Z)/20:0)[iso6] + Coenzyme A; enzyme: diacylglycerol o-acyltransferase 1
DG(16:0/18:4(6Z,9Z,12Z,15Z)/0:0) + Gondoyl-CoA => TG(16:0/18:4(6Z,9Z,12Z,15Z)/20:1(11Z))[iso6] + Coenzyme A; enzyme: diacylglycerol o-acyltransferase 1
DG(16:0/18:4(6Z,9Z,12Z,15Z)/0:0) + 5Z,8Z,11Z,14Z-eicosatetraenonyl-CoA => TG(16:0/18:4(6Z,9Z,12Z,15Z)/20:4(5Z,8Z,11Z,14Z)) + Coenzyme A; enzyme: diacylglycerol o-acyltransferase 1
DG(16:0/18:4(6Z,9Z,12Z,15Z)/0:0) + Docosanoyl-CoA => TG(16:0/18:4(6Z,9Z,12Z,15Z)/22:0) + Coenzyme A; enzyme: diacylglycerol o-acyltransferase 1
DG(16:0/18:4(6Z,9Z,12Z,15Z)/0:0) + Erucoyl-CoA => TG(16:0/18:4(6Z,9Z,12Z,15Z)/22:1(13Z)) + Coenzyme A; enzyme: diacylglycerol o-acyltransferase 1
DG(16:0/18:4(6Z,9Z,12Z,15Z)/0:0) + Clupanodonyl CoA => TG(16:0/18:4(6Z,9Z,12Z,15Z)/22:5(7Z,10Z,13Z,16Z,19Z)) + Coenzyme A; enzyme: diacylglycerol o-acyltransferase 1
DG(16:0/18:4(6Z,9Z,12Z,15Z)/0:0) + Tetracosanoyl-CoA => TG(16:0/18:4(6Z,9Z,12Z,15Z)/24:0) + Coenzyme A; enzyme: diacylglycerol o-acyltransferase 1
DG(16:0/20:0/0:0) + Eicosanoyl-CoA => TG(16:0/20:0/20:0)[iso3] + Coenzyme A; enzyme: diacylglycerol o-acyltransferase 1
DG(16:0/20:0/0:0) + Gondoyl-CoA => TG(16:0/20:0/20:1(11Z)) + Coenzyme A; enzyme: diacylglycerol o-acyltransferase 1
DG(16:0/20:0/0:0) + 5Z,8Z,11Z,14Z-eicosatetraenonyl-CoA => TG(16:0/20:0/20:4(5Z,8Z,11Z,14Z)) + Coenzyme A; enzyme: diacylglycerol o-acyltransferase 1
DG(16:0/20:0/0:0) + Docosanoyl-CoA => TG(16:0/20:0/22:0) + Coenzyme A; enzyme: diacylglycerol o-acyltransferase 1
DG(16:0/20:0/0:0) + Erucoyl-CoA => TG(16:0/20:0/22:1(13Z)) + Coenzyme A; enzyme: diacylglycerol o-acyltransferase 1
DG(16:0/20:0/0:0) + Clupanodonyl CoA => TG(16:0/20:0/22:5(7Z,10Z,13Z,16Z,19Z)) + Coenzyme A; enzyme: diacylglycerol o-acyltransferase 1
DG(16:0/20:0/0:0) + Tetracosanoyl-CoA => TG(16:0/20:0/24:0) + Coenzyme A; enzyme: diacylglycerol o-acyltransferase 1
DG(16:0/20:1(11Z)/0:0) + Gondoyl-CoA => TG(16:0/20:1(11Z)/20:1(11Z)) + Coenzyme A; enzyme: diacylglycerol o-acyltransferase 1
DG(16:0/20:1(11Z)/0:0) + 5Z,8Z,11Z,14Z-eicosatetraenonyl-CoA => TG(16:0/20:1(11Z)/20:4(5Z,8Z,11Z,14Z)) + Coenzyme A; enzyme: diacylglycerol o-acyltransferase 1
DG(16:0/20:1(11Z)/0:0) + Docosanoyl-CoA => TG(16:0/20:1(11Z)/22:0) + Coenzyme A; enzyme: diacylglycerol o-acyltransferase 1